Organism: Nitrosomonas eutropha (strain DSM 101675 / C91 / Nm57)

Sub-pathway: CoA from (R)-pantothenate
Step 1 of 5: Type III pantothenate kinase, gene coaX (Neut_0233), UniProt Q0AJF4, EC 2.7.1.33
  (R)-pantothenate + ATP = (R)-4'-phosphopantothenate + ADP + H(+) [RHEA:16373]
  Cofactors: NH4(+), K(+)
  Location: Cytoplasm
  Function: Catalyzes the phosphorylation of pantothenate (Pan), the first step in CoA biosynthesis.
  Evidence for the pathway: by sequence model
Step 4 of 5: Phosphopantetheine adenylyltransferase, gene coaD (Neut_2341), UniProt Q0ADM4, EC 2.7.7.3
  (R)-4'-phosphopantetheine + ATP + H(+) = 3'-dephospho-CoA + diphosphate [RHEA:19801]
  Cofactors: Mg(2+)
  Location: Cytoplasm
  Evidence for the pathway: by sequence model

Pathway: coenzyme A biosynthesis (cofactor biosynthesis) in Nitrosomonas eutropha (strain DSM 101675 / C91 / Nm57).
